PCSK1N: innate immunity interactions
Curated in InnateDB. Organism: Homo sapiens.

- LYL1 interacts with PCSK1N (physical association; PCSK1N dna). chromatin immunoprecipitation array, lymphocyte, chronic myeloid leukemia cell line, PMID 18160048
- PCSK1N interacts with CREB1 (physical association; PCSK1N dna). chromatin immunoprecipitation array, lymphocyte, chronic myeloid leukemia cell line, PMID 18160048